SynGO synapse annotation of Iqgap1
GO-CAM causal activity model. Organism: Rattus norvegicus.
Rationale: Figure 2, 3: Confocal imaging of cultured hippocampal neurons showed over-expression of IQGAP1 stimulated spine formation and increased spine head size. The effect was strongly reduced in an IQGAP1 mutant lacking the CHD domain. Figure 5: IQGAP1 mutants that lacks C-terminus also stimulates spine formation; deletion of this domain does not prevent the stimulatory effect of IQGAP1 on spine number or spine head size.. Experimental description: M&M: "Embryonic day-18 rat embryos (euthanized by CO2 overdose) were used to prepare primary hippocampal cultures as previously described [35]-[40]." "For IQGAP1-sh Forward: 5'TGCCATGGATGAGATTGGAAAGCTTTCCAATCTCATCCATGGCACTTTTTTG and. Reverse: 5'AATTCAAAAAGTGCCATGGATGAGATTGGAAAGCTTTCCAATCTCATCCATGGCA."

Annotated activities:
1. activity of Iqgap1 [PMID 23441206]
   part of: regulation of postsynapse assembly (occurs in hippocampal formation) [PMID 23441206]

Gene products: Iqgap1